KMT2A
Type: protein
Organism: Homo sapiens
Identifier: Q03164
Protein name: Histone-lysine N-methyltransferase 2A

Targets:
1. KMT2A up-regulates Epigenetic_regulation (phenotype) (indirect). PMID 22303254
2. KMT2A up-regulates KAT8 by binding. PMID 15960975
3. KMT2A stabilizes RUNX1 by binding. PMID 23817177, PMID 22012064
4. KMT2A is a component of MLL1 complex (complex). PMID 24680668
5. KMT2A increases the expression of SPI1 by methylation. PMID 22012064